Reaction: H(+) (MNXM1) + ADP (MNXM40333) + NADP(+) (MNXM5) = ATP (MNXM3) + NAD(+) (MNXM8)
Mass and charge balanced.
Compounds:
- H(+) (MNXM1; mnx:PROTON), H, charge 1, SMILES [H+]
- ADP (MNXM40333; chebi:456216), C10H12N5O10P2, charge -3, SMILES NC1=NC=NC2=C1N=CN2[C@@H]1O[C@H](COP(=O)([O-])OP(=O)([O-])[O-])[C@@H](O)[C@H]1O
- NADP(+) (MNXM5; chebi:58349), C21H25N7O17P3, charge -3, SMILES NC(=O)C1=CC=C[N+]([C@@H]2O[C@H](COP(=O)([O-])OP(=O)([O-])OC[C@H]3O[C@@H](N4C=NC5=C4N=CN=C5N)[C@H](OP(=O)([O-])[O-])[C@@H]3O)[C@@H](O)[C@H]2O)=C1
- ATP (MNXM3; chebi:30616), C10H12N5O13P3, charge -4, SMILES NC1=NC=NC2=C1N=CN2[C@@H]1O[C@H](COP(=O)([O-])OP(=O)([O-])OP(=O)([O-])[O-])[C@@H](O)[C@H]1O
- NAD(+) (MNXM8; chebi:57540), C21H26N7O14P2, charge -1, SMILES NC(=O)C1=CC=C[N+]([C@@H]2O[C@H](COP(=O)([O-])OP(=O)([O-])OC[C@H]3O[C@@H](N4C=NC5=C4N=CN=C5N)[C@H](O)[C@@H]3O)[C@@H](O)[C@H]2O)=C1

The same reaction in each source database:
- BiGG: ADP C10H12N5O10P2 + H+ + Nicotinamide adenine dinucleotide phosphate = ATP C10H12N5O13P3 + Nicotinamide adenine dinucleotide
- BiGG: ADP C10H12N5O10P2 + Nicotinamide adenine dinucleotide phosphate = ATP C10H12N5O13P3 + Nicotinamide adenine dinucleotide
- KEGG: ATP + NAD+ <=> ADP + NADP+
- MetaCyc: NAD+ + ATP => H+ + NADP+ + ADP
- Rhea: NAD(+) + ATP = ADP + NADP(+) + H(+)
- SABIO-RK: ATP + NAD+ = ADP + NADP+
- ModelSEED: ATP + NAD = NADP + ADP + H+
- VMH: ATP + Nicotinamide adenine dinucleotide => h + ADP + Nicotinamide adenine dinucleotide phosphate

Names: NAD kinase; NAD kinase mitochondrial; ATP:NAD+ 2'-phosphotransferase; DPN kinase; NAD+ kinase; NADH kinase POS5; NADkinase; R00104; RXNBWI-16; RXNBWI-19; nad(+) kinase; nicotinamide adenine dinucleotide kinase; nicotinamide adenine dinucleotide kinase (phosphorylating); RXNBWI-16.d; NADH kinase POS5, mitochondrial; POS5_2; RXNBWI-19.x; NAD(+) kinase
EC numbers: 2.7.1.23 (NAD(+) kinase); 2.7.1.M29
Source identifiers: BiGG NADK, BiGG NADK_1, BiGG NADK_h, BiGG NADKm, KEGG R00104, MetaCyc NAD-KIN-RXN, Rhea 18629, SABIO-RK 47, ModelSEED rxn00077, ModelSEED rxn28003, ModelSEED rxn30190, ModelSEED rxn38696, VMH NADK
MetaNetX MNXR101882
